Regulation of neuronal action potential enabled by phf21ab Drer
GO-CAM causal activity model. Organism: Danio rerio.

Activities:
1. activity of phf21ab [PMID 40784402]
   is causally upstream of or within regulation of neuronal action potential [PMID 40784402]

Gene products: phf21ab